Organism: Homo sapiens
Source: OmniPath curated transcription factor targets

Targets, with the resources that list them (2):
- NFKB1 (nuclear factor kappa B subunit 1): KEGG
- IRF5 (interferon regulatory factor 5): KEGG

Transcription factor: CCL3L3 (C-C motif chemokine ligand 3 like 3)
